LIN37: pathway-derived functional interactions
Reactome functional interaction network. Organism: Homo sapiens.

- LIN37 inhibits (-) and is acted on by [activation, inhibition] E2F1, MAX, MYC.
- LIN37 is acted on by [activation, same complex, same reaction, shared input] TFDP1, TFDP2.
- LIN37 is acted on by [catalysis] DYRK1A.
- LIN37 is acted on by [expression control] CEBPB.
- LIN37 is functionally linked, without direction, to [same complex, same reaction, shared input] E2F4, E2F5, RBL2.
- LIN37 is functionally linked, without direction, to [same complex, shared input] FOXM1, MYBL2.
- LIN37 is functionally linked, without direction, to [same complex] LIN52, LIN54, LIN9, RBBP4.
- LIN37 is functionally linked, without direction, to [same reaction] HDAC1, RBL1.